Text mining of the figure suggests these Homo sapiens genes: RALA, IRS1, PAK1, RAC1, TBC1D4, CDC42, RHOA, SNAR-E
Text mining of the figure suggests these Mus musculus genes: Rala, Irs1, Pak1, Rac1, Tbc1d4, Cdc42, Rhoa

Caption: Scheme of the insulin-regulated transport of GLUT4 vesicles translocation and exocytosis (created in BioRender.com). Insulin binds the insulin receptor that induces the translocation of GLUT4 storage vesicles by activating the PI3K signaling cascade. PI3K catalyzes the formation of phosphatidylinositol (3,4,5) trisphosphate leading to the action of PDK1, which in turn stimulates Akt. Activated Akt phosphorylates and inactivates GAPs (e.g., TBC1D1, TBC1D4, RGC1/2). GAPs inhibition shifts small GTPases from the GDP- to a more active GTP-loaded state. Rac1 facilitates GLUT4 plasma membrane association via actin filament remodeling. GTP-loaded Rabs and other Ras superfamily members permit GLUT4 storage vesicle translocation to the cell surface for fusion. In addition to the main PI3K pathway, the Rho family GTPases (e.g., RhoA, Cdc42, TC10) mediate insulin signaling in regulating GLUT4 translocation. For the sake of clarity, we have not included all the specific Rabs involved that have been described in .
Paper: Targeting Small GTPases and Their Prenylation in Diabetes Mellitus. Edyta Gendaszewska-Darmach, et al. J Med Chem. 2021 Jul 22;64(14):9677-9710. PMC8389838, F5
Pathway figure: Targeting Small GTPases and Their Prenylation in Diabetes Mellitus
